One subsystem of iYL1228, a genome-scale metabolic model of Klebsiella pneumoniae subsp. pneumoniae MGH 78578: 2 reactions.

Boundary reactions, cytosol, both ways: DNA; DNA 5-methylcytosine.

Subsystem: Intracellular source/sink